RSC1A1 (Homo sapiens): relations recorded in Comparative Toxicogenomics Database
This database curates links between chemicals and genes. Its gene-to-gene pairs are inferred by rule, often only because both genes are linked to the same chemical, so the cited papers may not show a direct effect.

RSC1A1 is affected by 1-nitropyrene [PMID 19041380]; 17beta-estradiol [PMID 23019147]; CGP 52608 [PMID 28238834]; Lactic Acid [PMID 30851411]; copper(II) sulfate [PMID 19549813]; silicon dioxide [PMID 25895662]; temozolomide [PMID 31758290].
RSC1A1 is in a complex with RORA.